Reactions with no subsystem in an unnamed organism (part 1 of 6)
Subsystem of m_156_03182016 (BioModels MODEL2204300002), a genome-scale metabolic model of an unnamed organism. It holds 966 reactions and 404 genes.

reaction | equation | compartment | EC | gene rule | PMID
3HPAOX: HPA monooxygenase | H+ + Nicotinamide adenine dinucleotide - reduced + O2 + 3 Hydroxyphenylacetic acid => H2O + Nicotinamide adenine dinucleotide + 3-4-Dihydroxyphenylacetate | cytosol | 1.14.13.3, 1.14.14.9 | PROKKA_01177 | -
DHPDO: 3 4 dihydroxyphenylacetate 2 3 dioxygenase | O2 + 3-4-Dihydroxyphenylacetate => H+ + 2-Hydroxy-5-carboxymethylmuconate-Semialdehyde | cytosol | 1.13.11.15 | - | -
4C2HM6SADH: 4 carboxy 2 hydroxymuconate 6 semialdehyde dehydrogenase | H2O + Nicotinamide adenine dinucleotide + 2-Hydroxy-5-carboxymethylmuconate-Semialdehyde => 2 H+ + Nicotinamide adenine dinucleotide - reduced + 5-Carboxymethyl-2-hydroxymuconate | cytosol | - | - | -
5CM2HMUDI: 5 carboxymethyl 2 hydroxymuconate delta isomerase | 5-Carboxymethyl-2-hydroxymuconate => 5-Carboxy-2-oxohept-3-enedioate | cytosol | - | - | -
OPTCCL: 5 carboxy 2 oxohept 3 enedioate decarboxylation | H+ + 5-Carboxy-2-oxohept-3-enedioate => CO2 + 2-Hydroxyhepta-2-4-dienedioate | cytosol | - | PROKKA_01374 | -
2HH24DDH1: 2hh24dd hydratase | H2O + 2-Hydroxyhepta-2-4-dienedioate => 2,4-Dihydroxyhept-2-enedioate | cytosol | - | - | -
DHEDAA: 2,4-dihydroxyhept-2-ene-1,7-dioic acid aldolase | 2,4-Dihydroxyhept-2-enedioate => Pyruvate + Succinic semialdehyde | cytosol | 4.1.2, 4.1.2.52 | - | -
ACHBS: 2-aceto-2-hydroxybutanoate synthase | 2-Oxobutanoate + H+ + Pyruvate => (S)-2-Aceto-2-hydroxybutanoate + CO2 | cytosol | 2.2.1.6 | PROKKA_01517 | -
KARA2: Ketol-acid reductoisomerase (2-Acetolactate) | (S)-2-Aceto-2-hydroxybutanoate + H+ + Nicotinamide adenine dinucleotide phosphate - reduced <=> (R)-2,3-Dihydroxy-3-methylpentanoate + Nicotinamide adenine dinucleotide phosphate | cytosol | 1.1.1.86 | PROKKA_01516 | -
DHAD2: Dihydroxy-acid dehydratase (2,3-dihydroxy-3-methylpentanoate) | (R)-2,3-Dihydroxy-3-methylpentanoate => (S)-3-Methyl-2-oxopentanoate + H2O | cytosol | 4.2.1.9 | PROKKA_00408 | -
ILETA: Isoleucine transaminase | 2-Oxoglutarate + L-Isoleucine <=> (S)-3-Methyl-2-oxopentanoate + L-Glutamate | cytosol | 2.6.1.42 | PROKKA_01503 | -
OIVD3: 2-oxoisovalerate dehydrogenase (acylating; 3-methyl-2-oxopentanoate) | (S)-3-Methyl-2-oxopentanoate + Coenzyme A + Nicotinamide adenine dinucleotide => CO2 + Nicotinamide adenine dinucleotide - reduced + 2-Methylbutanoyl-CoA | cytosol | 1.2.1, 1.2.1.25 | PROKKA_01012 | -
VOR3b: 3-methyl-2-oxopentanoate dehydrogenase (ferredoxin) | (S)-3-Methyl-2-oxopentanoate + Coenzyme A + Ferredoxin (oxidized form 4:2) <=> CO2 + H+ + 2-Methylbutanoyl-CoA + Ferredoxin (reduced form 4:2) | cytosol | - | - | -
BUTAFDOR: Butyraldehyde:ferredoxin oxidoreductase | Butanal + H2O + Ferredoxin (oxidized form 4:2) <=> Butyrate (n-C4:0) + 3 H+ + Ferredoxin (reduced form 4:2) | cytosol | - | - | -
HYDFDN2r: Ferredoxin NADPH linked hydrogenase | 2 H2 + Nicotinamide adenine dinucleotide phosphate + Ferredoxin (oxidized form 4:2) <=> 3 H+ + Nicotinamide adenine dinucleotide phosphate - reduced + Ferredoxin (reduced form 4:2) | cytosol | - | - | -
MECDPDH4: 2C-methyl-D-erythritol 2,4 cyclodiphosphate dehydratase | 2-C-methyl-D-erythritol 2,4-cyclodiphosphate + H+ + Ferredoxin (reduced form 4:2) => 1-hydroxy-2-methyl-2-(E)-butenyl 4-diphosphate + H2O + Ferredoxin (oxidized form 4:2) | cytosol | - | PROKKA_00077 | -
MTHFR5: 5,10-methylenetetrahydrofolate reductase (Ferredoxin) Electron bifurcating | H+ + 5,10-Methylenetetrahydrofolate + 2 Nicotinamide adenine dinucleotide - reduced + Ferredoxin (oxidized form 4:2) <=> 5-Methyltetrahydrofolate + 2 Nicotinamide adenine dinucleotide + Ferredoxin (reduced form 4:2) | cytosol | - | - | -
NADFADOR: NAD:FAD oxidoreductase | Flavin adenine dinucleotide reduced + 2 Nicotinamide adenine dinucleotide + Ferredoxin (reduced form 4:2) <=> Flavin adenine dinucleotide oxidized + 2 Nicotinamide adenine dinucleotide - reduced + Ferredoxin (oxidized form 4:2) | cytosol | - | PROKKA_00942 or PROKKA_00943 or (PROKKA_00942 and PROKKA_00943) | -
VOR2b: 3-methyl-2-oxobutanoate dehydrogenase (ferredoxin) | 3-Methyl-2-oxobutanoate + Coenzyme A + Ferredoxin (oxidized form 4:2) <=> CO2 + H+ + Isobutyryl-CoA + Ferredoxin (reduced form 4:2) | cytosol | - | - | -
NIT1b: Nitrogenase | 16 ATP + 16 H2O + 4 Ferredoxin (reduced form 4:2) + Nitrogen => 16 ADP + 6 H+ + H2 + 2 Ammonium + 16 Phosphate + 4 Ferredoxin (oxidized form 4:2) | cytosol | - | PROKKA_00708 | -
NIT1b_1: Nitrogenase | 16 ATP + 16 H2O + 4 Ferredoxin (reduced form 4:2) + Nitrogen => 16 ADP + 6 H+ + H2 + 2 Ammonium + 16 Phosphate + 4 Ferredoxin (oxidized form 4:2) | cytosol | - | PROKKA_00708 | -
DMPPS: 1-hydroxy-2-methyl-2-(E)-butenyl 4-diphosphate reductase (dmpp) | H+ + 1-hydroxy-2-methyl-2-(E)-butenyl 4-diphosphate + Nicotinamide adenine dinucleotide - reduced => Dimethylallyl diphosphate + H2O + Nicotinamide adenine dinucleotide | cytosol | 1.17.1.2 | PROKKA_00822 or PROKKA_01158 | -
DMATT: Dimethylallyltranstransferase | Dimethylallyl diphosphate + Isopentenyl diphosphate => Geranyl diphosphate + Diphosphate | cytosol | 2.5.1.1 | PROKKA_01640 or PROKKA_02056 | -
GRTT: Geranyltranstransferase | Geranyl diphosphate + Isopentenyl diphosphate => Farnesyl diphosphate + Diphosphate | cytosol | 2.5.1.10 | PROKKA_00208 or PROKKA_01640 or PROKKA_02056 | -
DCPDPS | Farnesyl diphosphate + 7 Isopentenyl diphosphate => 7 Diphosphate + (E,E,E,E,E,E,E,Z,Z) Decaprenyl diphosphate | cytosol | - | - | -
UDPDPS2 | Isopentenyl diphosphate + (E,E,E,E,E,E,E,Z,Z) Decaprenyl diphosphate => Diphosphate + Undecaprenyl diphosphate | cytosol | - | PROKKA_01247 | -
UDCPDP: Undecaprenyl-diphosphatase | H2O + Undecaprenyl diphosphate => H+ + Phosphate + Undecaprenyl phosphate | cytosol | - | PROKKA_01361 | -
PAPPT3: Phospho-N-acetylmuramoyl-pentapeptide-transferase (meso-2,6-diaminopimelate) | Undecaprenyl phosphate + UDP-N-acetylmuramoyl-L-alanyl-D-glutamyl-meso-2,6-diaminopimeloyl-D-alanyl-D-alanine => Undecaprenyl-diphospho-N-acetylmuramoyl-L-alanyl-D-glutamyl-meso-2,6-diaminopimeloyl-D-alanyl-D-alanine + UMP | cytosol | 2.7.8.13 | PROKKA_01631 | -
UAGPT3: UDP-N-acetylglucosamine-N-acetylmuramyl-(pentapeptide)pyrophosphoryl-undecaprenol N-acetylglucosamine transferase | UDP-N-acetyl-D-glucosamine + Undecaprenyl-diphospho-N-acetylmuramoyl-L-alanyl-D-glutamyl-meso-2,6-diaminopimeloyl-D-alanyl-D-alanine => H+ + Undecaprenyl-diphospho-N-acetylmuramoyl-(N-acetylglucosamine)-L-ala-D-glu-meso-2,6-diaminopimeloyl-D-ala-D-ala + UDP | cytosol | 2.4.1.227 | PROKKA_01628 | -
Growth: Biomass reaction | 0.000215957 10-Formyltetrahydrofolate + 0.497466 L-Alanine + 0.000215957 S-Adenosyl-L-methionine + 0.286451 L-Arginine + 0.233442 L-Asparagine + 0.233442 L-Aspartate + 52.4155 ATP + 0.00504062 Calcium + 0.00504062 Chloride + 0.000557809 Coenzyme A + 9.68419e-05 Co2+ + 0.129292 CTP + 0.000686609 Cu2+ + 0.0886878 L-Cysteine + 0.0253397 DATP + 0.0261638 DCTP + 0.0261638 DGTP + 0.0253397 DTTP + 0.000215957 Flavin adenine dinucleotide oxidized + 0.00650293 Fe2+ + 0.00756142 Fe3+ + 0.254849 L-Glutamine + 0.254849 L-Glutamate + 0.59329 Glycine + 0.208303 GTP + 47.0666 H2O + 0.0917461 L-Histidine + 0.281354 L-Isoleucine + 0.189029 Potassium + 0.436303 L-Leucine + 0.332324 L-Lysine + 0.148832 L-Methionine + 0.00840103 Magnesium + 0.000215957 5,10-Methylenetetrahydrofolate + 0.000669178 Mn2+ + 9.68419e-05 Menaquinol 8 + 0.00177318 Nicotinamide adenine dinucleotide + 0.000432883 Nicotinamide adenine dinucleotide phosphate + 0.179414 L-Phenylalanine + 0.214074 L-Proline + 0.000215957 Pyridoxal 5'-phosphate + 0.000215957 Riboflavin + 0.208977 L-Serine + 0.004201 Sulfate + 0.000215957 5,6,7,8-Tetrahydrofolate + 0.000215957 Thiamine diphosphate + 0.245675 L-Threonine + 0.0550478 L-Tryptophan + 0.133541 L-Tyrosine + 0.0968419 Undecaprenyl-diphospho-N-acetylmuramoyl-(N-acetylglucosamine)-L-ala-D-glu-meso-2,6-diaminopimeloyl-D-ala-D-ala + 0.139553 UTP + 0.409798 L-Valine + 0.000330231 Zinc => 52.2462 ADP + 52.2462 H+ + 52.242 Phosphate + 0.749462 Diphosphate | cytosol | - | - | -
NTD2: 5'-nucleotidase (UMP) | H2O + UMP => Phosphate + Uridine | cytosol | 3.1.3.5 | PROKKA_02102 | -
URIK3: Uridine kinase (ITP:Uridine) | ITP + Uridine => H+ + IDP + UMP | cytosol | 2.7.1.48 | - | -
ADK4: Adentylate kinase (ITP) | AMP + ITP <=> ADP + IDP | cytosol | - | PROKKA_00745 | -
NDPK9: Nucleoside diphosphate kinase  ATPIDP | ATP + IDP => ADP + ITP | cytosol | 2.7.4.6 | PROKKA_01417 | -
NTP10: Nucleoside-triphosphatase (ITP) | H2O + ITP => H+ + IDP + Phosphate | cytosol | 3.6.1, 3.6.1.5 | PROKKA_00986 | -
NTPP9: Nucleoside triphosphate pyrophosphorylase (itp) | H2O + ITP => H+ + IMP + Diphosphate | cytosol | 3.6.1.-, 3.6.1.8, 3.6.1.9 | PROKKA_01535 | -
ADSS: Adenylosuccinate synthase | L-Aspartate + GTP + IMP => N6-(1,2-Dicarboxyethyl)-AMP + GDP + 2 H+ + Phosphate | cytosol | 6.3.4.4 | PROKKA_01908 | -
ADSL1r: Adenylsuccinate lyase | N6-(1,2-Dicarboxyethyl)-AMP <=> AMP + Fumarate | cytosol | 4.3.2.2 | PROKKA_01835 | -
ADSL2r: Adenylosuccinate lyase | (S)-2-[5-Amino-1-(5-phospho-D-ribosyl)imidazole-4-carboxamido]succinate <=> 5-Amino-1-(5-Phospho-D-ribosyl)imidazole-4-carboxamide + Fumarate | cytosol | 4.3.2.2 | PROKKA_01835 | -
AICART: Phosphoribosylaminoimidazolecarboxamide formyltransferase | 10-Formyltetrahydrofolate + 5-Amino-1-(5-Phospho-D-ribosyl)imidazole-4-carboxamide <=> 5-Formamido-1-(5-phospho-D-ribosyl)imidazole-4-carboxamide + 5,6,7,8-Tetrahydrofolate | cytosol | 2.1.2.3 | PROKKA_00246 | -
IMPC: IMP cyclohydrolase | H2O + IMP <=> 5-Formamido-1-(5-phospho-D-ribosyl)imidazole-4-carboxamide | cytosol | 2.1.2.3, 3.5.4.10 | PROKKA_00246 | -
DHFR: Dihydrofolate reductase | 7,8-Dihydrofolate + H+ + Nicotinamide adenine dinucleotide phosphate - reduced <=> Nicotinamide adenine dinucleotide phosphate + 5,6,7,8-Tetrahydrofolate | cytosol | 1.5.1.3 | PROKKA_02021 | -
FTHFLi: Formate-tetrahydrofolate ligase | ATP + Formate + 5,6,7,8-Tetrahydrofolate => 10-Formyltetrahydrofolate + ADP + Phosphate | cytosol | 6.3.4.3 | PROKKA_01384 | -
GARFT: Phosphoribosylglycinamide formyltransferase | 10-Formyltetrahydrofolate + N1-(5-Phospho-D-ribosyl)glycinamide <=> N2-Formyl-N1-(5-phospho-D-ribosyl)glycinamide + H+ + 5,6,7,8-Tetrahydrofolate | cytosol | 2.1.2.2 | PROKKA_00247 | -
PRFGS: Phosphoribosylformylglycinamidine synthase | ATP + N2-Formyl-N1-(5-phospho-D-ribosyl)glycinamide + L-Glutamine + H2O => ADP + 2-(Formamido)-N1-(5-phospho-D-ribosyl)acetamidine + L-Glutamate + H+ + Phosphate | cytosol | 6.3.5.3 | PROKKA_00383 or (PROKKA_00384 and PROKKA_00385) | -
PRAIS: Phosphoribosylaminoimidazole synthase | ATP + 2-(Formamido)-N1-(5-phospho-D-ribosyl)acetamidine => ADP + 5-amino-1-(5-phospho-D-ribosyl)imidazole + 2 H+ + Phosphate | cytosol | 6.3.3.1 | PROKKA_01745 | -
AHMMPS: 4 amino 5 hydroxymethyl 2 methylpyrimidine synthetase | 5-amino-1-(5-phospho-D-ribosyl)imidazole + 2 H+ => 4-Amino-5-hydroxymethyl-2-methylpyrimidine + Glycolaldehyde + Phosphate | cytosol | - | - | -
HMPK1: Hydroxymethylpyrimidine kinase (ATP) | 4-Amino-5-hydroxymethyl-2-methylpyrimidine + ATP => 4-Amino-2-methyl-5-phosphomethylpyrimidine + ADP + H+ | cytosol | 2.7.1.49 | PROKKA_01177 | -
PMPK: Phosphomethylpyrimidine kinase | 4-Amino-2-methyl-5-phosphomethylpyrimidine + ATP => 2-Methyl-4-amino-5-hydroxymethylpyrimidine diphosphate + ADP | cytosol | 2.7.4.7 | PROKKA_01177 | -
TMPPP: Thiamine-phosphate diphosphorylase | 2-Methyl-4-amino-5-hydroxymethylpyrimidine diphosphate + 4-Methyl-5-(2-phosphoethyl)-thiazole + H+ => Diphosphate + Thiamin monophosphate | cytosol | 2.5.1.3 | PROKKA_02218 | -
TMPK: Thiamine-phosphate kinase | ATP + Thiamin monophosphate => ADP + Thiamine diphosphate | cytosol | 2.7.4.16 | PROKKA_01484 | -
DHNPA2r: Dihydroneopterin aldolase reversible | Dihydroneopterin <=> 6-hydroxymethyl dihydropterin + Glycolaldehyde | cytosol | 4.1.2.25 | PROKKA_00509 | -
HPPK2: 6-hydroxymethyl-dihydropterin pyrophosphokinase | 6-hydroxymethyl dihydropterin + ATP => 6-hydroxymethyl-dihydropterin pyrophosphate + AMP + H+ | cytosol | 2.7.6.3 | PROKKA_00508 | -
DHPS2: Dihydropteroate synthase | 4-Aminobenzoate + 6-hydroxymethyl-dihydropterin pyrophosphate => Dihydropteroate + Diphosphate | cytosol | 2.5.1.15 | PROKKA_00510 | -
DHFS: Dihydrofolate synthase | ATP + Dihydropteroate + L-Glutamate => ADP + 7,8-Dihydrofolate + H+ + Phosphate | cytosol | 6.3.2.12, 6.3.2.17 | PROKKA_01420 | -
GCALDD: Glycolaldehyde dehydrogenase | Glycolaldehyde + H2O + Nicotinamide adenine dinucleotide => Glycolate + 2 H+ + Nicotinamide adenine dinucleotide - reduced | cytosol | 1.2.1.21 | - | -
AIRC1: Phosphoribosylaminoimidazole carboxylase  ATP dependent | 5-amino-1-(5-phospho-D-ribosyl)imidazole + ATP + CO2 + H2O => 5-amino-1-(5-phospho-D-ribosyl)imidazole-4-carboxylate + ADP + 2 H+ + Phosphate | cytosol | - | PROKKA_00195 | -
AIRCr: Phosphoribosylaminoimidazole carboxylase | 5-amino-1-(5-phospho-D-ribosyl)imidazole + CO2 <=> 5-amino-1-(5-phospho-D-ribosyl)imidazole-4-carboxylate + H+ | cytosol | 4.1.1.21 | PROKKA_00195 or (PROKKA_00194 and PROKKA_00195) or (PROKKA_00194 and PROKKA_01707) | -
PRASCSi: Phosphoribosylaminoimidazolesuccinocarboxamide synthase | 5-amino-1-(5-phospho-D-ribosyl)imidazole-4-carboxylate + L-Aspartate + ATP => (S)-2-[5-Amino-1-(5-phospho-D-ribosyl)imidazole-4-carboxamido]succinate + ADP + H+ + Phosphate | cytosol | 6.3.2.6 | PROKKA_01738 | -
ACGS: N-acetylglutamate synthase | Acetyl-CoA + L-Glutamate => N-Acetyl-L-glutamate + Coenzyme A + H+ | cytosol | 2.3.1.1 | - | -
ORNTAC: Ornithine transacetylase | N2-Acetyl-L-ornithine + L-Glutamate <=> N-Acetyl-L-glutamate + Ornithine | cytosol | 2.3.1.35 | PROKKA_00230 | -
ORNCD: Ornithine cyclodeaminase | Ornithine => Ammonium + L-Proline | cytosol | 4.3.1.12 | PROKKA_00584 | -
PROD2: Proline dehydrogenase | Flavin adenine dinucleotide oxidized + L-Proline => 1-Pyrroline-5-carboxylate + Flavin adenine dinucleotide reduced + H+ | cytosol | 1.5.-.-, 1.5.99.8 | PROKKA_01653 | -
P5CD: 1-pyrroline-5-carboxylate dehydrogenase | 1-Pyrroline-5-carboxylate + 2 H2O + Nicotinamide adenine dinucleotide => L-Glutamate + H+ + Nicotinamide adenine dinucleotide - reduced | cytosol | 1.2.1.88, 1.5.1.12 | PROKKA_01653 | -
ACOTA: Acetylornithine transaminase | N2-Acetyl-L-ornithine + 2-Oxoglutarate <=> N-Acetyl-L-glutamate 5-semialdehyde + L-Glutamate | cytosol | 2.6.1.11 | - | -
NACODA: N-acetylornithine deacetylase | N-Acetyl-L-glutamate 5-semialdehyde + H2O => Acetate + L-Glutamate 5-semialdehyde | cytosol | - | PROKKA_00635 | -
ACKr: Acetate kinase | Acetate + ATP <=> Acetyl phosphate + ADP | cytosol | 2.7.2.1, 2.7.2.15 | PROKKA_00620 | -
ACYP_2: Acylphosphatase (2) | Acetyl phosphate + H2O => Acetate + H+ + Phosphate | cytosol | 3.6.1.7 | PROKKA_00454 | -
ACS: Acetyl-CoA synthetase | Acetate + ATP + Coenzyme A => Acetyl-CoA + AMP + Diphosphate | cytosol | 6.2.1.1 | PROKKA_00451 | -
ACACT3r: Acetyl-CoA C-acyltransferase (hexanoyl-CoA) (r) | Acetyl-CoA + Hexanoyl-CoA (n-C6:0CoA) <=> 3-Oxooctanoyl-CoA + Coenzyme A | cytosol | 2.3.1.9 | - | -
RHACOAR80: 3R  3 Hydroxyacyl CoANADP oxidoreductase | 3-Oxooctanoyl-CoA + H+ + Nicotinamide adenine dinucleotide phosphate - reduced <=> Nicotinamide adenine dinucleotide phosphate + (R)-Hydroxyoctanoyl-CoA | cytosol | 1.1.1.36 | PROKKA_00112 | -
3HAACOAT80: 3 Hydroxyacyl ACPCoA Transacylase | (R)-3-Hydroxyoctanoyl-[acyl-carrier protein] + Coenzyme A <=> Acyl carrier protein + (R)-Hydroxyoctanoyl-CoA | cytosol | - | - | -
3HAACOAT120: 3 Hydroxyacyl ACPCoA Transacylase | (R)-3-Hydroxydodecanoyl-[acyl-carrier protein] + Coenzyme A <=> Acyl carrier protein + (R)-3-Hydroxydodecanoyl-CoA | cytosol | - | - | -
3HAACOAT140: 3 Hydroxyacyl ACPCoA Transacylase | (R)-3-Hydroxytetradecanoyl-[acyl-carrier protein] + Coenzyme A <=> Acyl carrier protein + (R)-3-hydroxytetradecanoyl-coa | cytosol | - | - | -
AACPS2: Acyl-[acyl-carrier-protein] synthetase  (n-C14:1) | Acyl carrier protein + ATP + Tetradecenoate (n-C14:1) => AMP + Diphosphate + Cis-tetradec-7-enoyl-[acyl-carrier protein] (n-C14:1) | cytosol | 6.2.1.20 | - | -
3OAS161: 3-oxoacyl-[acyl-carrier-protein] synthase (n-C16:1) | H+ + Malonyl-[acyl-carrier protein] + Cis-tetradec-7-enoyl-[acyl-carrier protein] (n-C14:1) => 3-oxo-cis-palm-9-eoyl-[acyl-carrier protein] + Acyl carrier protein + CO2 | cytosol | 2.3.1.41 | PROKKA_01090 or PROKKA_01473 | -
3OAR161: 3-oxoacyl-[acyl-carrier-protein] reductase (n-C16:1) | 3-oxo-cis-palm-9-eoyl-[acyl-carrier protein] + H+ + Nicotinamide adenine dinucleotide phosphate - reduced => (R)-3-hydroxy-cis-palm-9-eoyl-[acyl-carrier protein] + Nicotinamide adenine dinucleotide phosphate | cytosol | 1.1.1.100 | PROKKA_00112 or PROKKA_01403 | -
3HAD161: 3-hydroxyacyl-[acyl-carrier-protein] dehydratase (n-C16:1) | (R)-3-hydroxy-cis-palm-9-eoyl-[acyl-carrier protein] => H2O + Trans-3-cis-9-palmitoleoyl-[acyl-carrier protein] | cytosol | 4.2.1.61 | - | -
EAR161x: Enoyl-[acyl-carrier-protein] reductase (NADH) (n-C16:1) | H+ + Nicotinamide adenine dinucleotide - reduced + Trans-3-cis-9-palmitoleoyl-[acyl-carrier protein] => Cis-hexadec-9-enoyl-[acyl-carrier protein] (n-C16:1) + Nicotinamide adenine dinucleotide | cytosol | 1.3.1.9 | - | -
3OAS181: 3-oxoacyl-[acyl-carrier-protein] synthase (n-C18:1) | H+ + Cis-hexadec-9-enoyl-[acyl-carrier protein] (n-C16:1) + Malonyl-[acyl-carrier protein] => 3-oxo-cis-vacc-11-enoyl-[acyl-carrier protein] + Acyl carrier protein + CO2 | cytosol | 2.3.1.179 | PROKKA_01090 or PROKKA_01473 | -
3OAR181: 3-oxoacyl-[acyl-carrier-protein] reductase (n-C18:1) | 3-oxo-cis-vacc-11-enoyl-[acyl-carrier protein] + H+ + Nicotinamide adenine dinucleotide phosphate - reduced => (R)-3-hydroxy-cis-vacc-11-enoyl-[acyl-carrier protein] + Nicotinamide adenine dinucleotide phosphate | cytosol | 1.1.1.100 | PROKKA_00112 or PROKKA_01403 | -
3HAD181: 3-hydroxyacyl-[acyl-carrier-protein] dehydratase (n-C18:1) | (R)-3-hydroxy-cis-vacc-11-enoyl-[acyl-carrier protein] => H2O + Trans-3-cis-11-vacceoyl-[acyl-carrier protein] | cytosol | 4.2.1.61 | - | -
EAR181x: Enoyl-[acyl-carrier-protein] reductase (NADH) (n-C18:1) | H+ + Nicotinamide adenine dinucleotide - reduced + Trans-3-cis-11-vacceoyl-[acyl-carrier protein] => Nicotinamide adenine dinucleotide + Cis-octadec-11-enoyl-[acyl-carrier protein] (n-C18:1) | cytosol | 1.3.1.9 | - | -
AGPAT181: 1-octadec-7-enoyl-sn-glycerol 3-phosphate O-acyltransferase (n-C18:1) | 1-octadec-11-enoyl-sn-glycerol 3-phosphate + Cis-octadec-11-enoyl-[acyl-carrier protein] (n-C18:1) => Acyl carrier protein + 1,2-dioctadec-11-enoyl-sn-glycerol 3-phosphate | cytosol | 2.3.1.51 | PROKKA_02154 | -
AACPS4: Acyl-[acyl-carrier-protein] synthetase  (n-C16:1) | Acyl carrier protein + ATP + Hexadecenoate (n-C16:1) => AMP + Cis-hexadec-9-enoyl-[acyl-carrier protein] (n-C16:1) + Diphosphate | cytosol | - | - | -
AGPAT161: 1-hexadec-7-enoyl-sn-glycerol 3-phosphate O-acyltransferase (n-C16:1) | 1-hexadec-9-enoyl-sn-glycerol 3-phosphate + Cis-hexadec-9-enoyl-[acyl-carrier protein] (n-C16:1) => Acyl carrier protein + 1,2-dihexadec-9-enoyl-sn-glycerol 3-phosphate | cytosol | 2.3.1.51 | PROKKA_02154 | -
AACPS8: Acyl-[acyl-carrier-protein] synthetase  (n-C10:0) | Acyl carrier protein + ATP + Decanoate (n-C10:0) => AMP + Decanoyl-ACP (n-C10:0ACP) + Diphosphate | cytosol | 6.2.1.20 | - | -
3OAS120: 3-oxoacyl-[acyl-carrier-protein] synthase (n-C12:0) | Decanoyl-ACP (n-C10:0ACP) + H+ + Malonyl-[acyl-carrier protein] => 3-Oxododecanoyl-[acyl-carrier protein] + Acyl carrier protein + CO2 | cytosol | 2.3.1.86 | PROKKA_01090 or PROKKA_01473 | -
3OAR120: 3-oxoacyl-[acyl-carrier-protein] reductase (n-C12:0) | 3-Oxododecanoyl-[acyl-carrier protein] + H+ + Nicotinamide adenine dinucleotide phosphate - reduced <=> (R)-3-Hydroxydodecanoyl-[acyl-carrier protein] + Nicotinamide adenine dinucleotide phosphate | cytosol | 1.1.1.100, 2.3.1.-, 2.3.1.85 | PROKKA_00112 or PROKKA_01403 | -
AACPS9: Acyl-[acyl-carrier-protein] synthetase  (n-C8:0) | Acyl carrier protein + ATP + Octanoate (n-C8:0) => AMP + Octanoyl-ACP (n-C8:0ACP) + Diphosphate | cytosol | 6.2.1. | - | -
3OAS100: 3-oxoacyl-[acyl-carrier-protein] synthase (n-C10:0) | H+ + Malonyl-[acyl-carrier protein] + Octanoyl-ACP (n-C8:0ACP) => 3-Oxodecanoyl-[acyl-carrier protein] + Acyl carrier protein + CO2 | cytosol | 2.3.1.86 | PROKKA_01090 or PROKKA_01473 | -
3OAR100: 3-oxoacyl-[acyl-carrier-protein] reductase (n-C10:0) | 3-Oxodecanoyl-[acyl-carrier protein] + H+ + Nicotinamide adenine dinucleotide phosphate - reduced <=> (R)-3-Hydroxydecanoyl-[acyl-carrier protein] + Nicotinamide adenine dinucleotide phosphate | cytosol | 1.1.1.100, 2.3.1.-, 2.3.1.85 | PROKKA_00112 or PROKKA_01403 | -
3HAD100: 3-hydroxyacyl-[acyl-carrier-protein] dehydratase (n-C10:0) | (R)-3-Hydroxydecanoyl-[acyl-carrier protein] => H2O + Trans-Dec-2-enoyl-[acyl-carrier protein] | cytosol | 2.3.1.-, 2.3.1.85, 2.3.1.86 | - | -
T2DECAI: Trans-2-decenoyl-ACP isomerase | Trans-Dec-2-enoyl-[acyl-carrier protein] <=> Cis-dec-3-enoyl-[acyl-carrier protein] (n-C10:1) | cytosol | - | - | -
3OAS121: 3-oxoacyl-[acyl-carrier-protein] synthase (n-C12:1) | Cis-dec-3-enoyl-[acyl-carrier protein] (n-C10:1) + H+ + Malonyl-[acyl-carrier protein] => 3-oxo-cis-dodec-5-enoyl-[acyl-carrier protein] + Acyl carrier protein + CO2 | cytosol | 2.3.1.41 | PROKKA_01090 or PROKKA_01473 | -
3OAR121: 3-oxoacyl-[acyl-carrier-protein] reductase (n-C12:1) | 3-oxo-cis-dodec-5-enoyl-[acyl-carrier protein] + H+ + Nicotinamide adenine dinucleotide phosphate - reduced => (R)-3-hydroxy-cis-dodec-5-enoyl-[acyl-carrier protein] + Nicotinamide adenine dinucleotide phosphate | cytosol | 1.1.1.100 | PROKKA_00112 or PROKKA_01403 | -
3HAD121: 3-hydroxyacyl-[acyl-carrier-protein] dehydratase (n-C12:1) | (R)-3-hydroxy-cis-dodec-5-enoyl-[acyl-carrier protein] => H2O + Trans-3-cis-5-dodecenoyl-[acyl-carrier protein] | cytosol | 4.2.1.61 | - | -
EAR121x: Enoyl-[acyl-carrier-protein] reductase (NADH) (n-C12:1) | H+ + Nicotinamide adenine dinucleotide - reduced + Trans-3-cis-5-dodecenoyl-[acyl-carrier protein] => Cis-dodec-5-enoyl-[acyl-carrier protein] (n-C12:1) + Nicotinamide adenine dinucleotide | cytosol | 1.3.1.9 | - | -
3OAS141: 3-oxoacyl-[acyl-carrier-protein] synthase (n-C14:1) | Cis-dodec-5-enoyl-[acyl-carrier protein] (n-C12:1) + H+ + Malonyl-[acyl-carrier protein] => 3-oxo-cis-myristol-7-eoyl-[acyl-carrier protein] + Acyl carrier protein + CO2 | cytosol | 2.3.1.41 | PROKKA_01090 or PROKKA_01473 | -
3OAR141: 3-oxoacyl-[acyl-carrier-protein] reductase (n-C14:1) | 3-oxo-cis-myristol-7-eoyl-[acyl-carrier protein] + H+ + Nicotinamide adenine dinucleotide phosphate - reduced => (R)-3-hydroxy-cis-myristol-7-eoyl-[acyl-carrier protein] + Nicotinamide adenine dinucleotide phosphate | cytosol | 1.1.1.100 | PROKKA_00112 or PROKKA_01403 | -
3HAD141: 3-hydroxyacyl-[acyl-carrier-protein] dehydratase (n-C14:1) | (R)-3-hydroxy-cis-myristol-7-eoyl-[acyl-carrier protein] => H2O + Trans-3-cis-7-myristoleoyl-[acyl-carrier protein] | cytosol | 4.2.1.61 | - | -
EAR141x: Enoyl-[acyl-carrier-protein] reductase (NADH) (n-C14:1) | H+ + Nicotinamide adenine dinucleotide - reduced + Trans-3-cis-7-myristoleoyl-[acyl-carrier protein] => Nicotinamide adenine dinucleotide + Cis-tetradec-7-enoyl-[acyl-carrier protein] (n-C14:1) | cytosol | 1.3.1.9 | - | -
FA141ACPHi: Fatty-acyl-ACP hydrolase | H2O + Cis-tetradec-7-enoyl-[acyl-carrier protein] (n-C14:1) => Acyl carrier protein + H+ + Tetradecenoate (n-C14:1) | cytosol | 3.1.2.14 | PROKKA_02034 | -
ACOATA: Acetyl-CoA ACP transacylase | Acyl carrier protein + Acetyl-CoA <=> Acetyl-ACP + Coenzyme A | cytosol | 2.3.1.-, 2.3.1.179, 2.3.1.180 | PROKKA_01089 or PROKKA_01473 or PROKKA_02034 | -
KAS14: Beta-ketoacyl-ACP synthase | Acetyl-ACP + H+ + Malonyl-[acyl-carrier protein] => Acyl carrier protein + Acetoacetyl-ACP + CO2 | cytosol | 2.3.1.-, 2.3.1.179, 2.3.1.180 | PROKKA_01090 or PROKKA_01473 | -
ACPpds: [acyl-carrier-protein] phosphodiesterase | Acyl carrier protein + H2O => Apoprotein + H+ + Pantetheine 4'-phosphate | cytosol | 3.1.4.14 | PROKKA_01920 | -
ACPS1: Acyl-carrier protein synthase | Apoprotein + Coenzyme A => Acyl carrier protein + H+ + Adenosine 3',5'-bisphosphate | cytosol | 2.7.8.7 | PROKKA_00763 | -
MCOATA: Malonyl-CoA-ACP transacylase | Acyl carrier protein + Malonyl-CoA <=> Coenzyme A + Malonyl-[acyl-carrier protein] | cytosol | 2.3.1.-, 2.3.1.0, 2.3.1.39 | PROKKA_01087 or PROKKA_01089 or PROKKA_02034 | -
3OAS140: 3-oxoacyl-[acyl-carrier-protein] synthase (n-C14:0) | Dodecanoyl-ACP (n-C12:0ACP) + H+ + Malonyl-[acyl-carrier protein] => 3-Oxotetradecanoyl-[acyl-carrier protein] + Acyl carrier protein + CO2 | cytosol | 2.3.1.86 | PROKKA_01090 or PROKKA_01473 | -
3OAR140: 3-oxoacyl-[acyl-carrier-protein] reductase (n-C14:0) | 3-Oxotetradecanoyl-[acyl-carrier protein] + H+ + Nicotinamide adenine dinucleotide phosphate - reduced <=> (R)-3-Hydroxytetradecanoyl-[acyl-carrier protein] + Nicotinamide adenine dinucleotide phosphate | cytosol | 1.1.1.100, 2.3.1.-, 2.3.1.85 | PROKKA_00112 or PROKKA_01403 | -
3HAD140: 3-hydroxyacyl-[acyl-carrier-protein] dehydratase (n-C14:0) | (R)-3-Hydroxytetradecanoyl-[acyl-carrier protein] => H2O + Trans-Tetradec-2-enoyl-[acyl-carrier protein] | cytosol | 2.3.1.-, 2.3.1.85, 2.3.1.86 | - | -
EAR140x: Enoyl-[acyl-carrier-protein] reductase (NADH) (n-C14:0) | H+ + Nicotinamide adenine dinucleotide - reduced + Trans-Tetradec-2-enoyl-[acyl-carrier protein] => Myristoyl-ACP (n-C14:0ACP) + Nicotinamide adenine dinucleotide | cytosol | 2.3.1.- | - | -
3OAS160: 3-oxoacyl-[acyl-carrier-protein] synthase (n-C16:0) | H+ + Malonyl-[acyl-carrier protein] + Myristoyl-ACP (n-C14:0ACP) => 3-Oxohexadecanoyl-[acyl-carrier protein] + Acyl carrier protein + CO2 | cytosol | 2.3.1.86 | PROKKA_01090 or PROKKA_01473 | -
3OAR160: 3-oxoacyl-[acyl-carrier-protein] reductase (n-C16:0) | 3-Oxohexadecanoyl-[acyl-carrier protein] + H+ + Nicotinamide adenine dinucleotide phosphate - reduced <=> R-3-hydroxypalmitoyl-[acyl-carrier protein] + Nicotinamide adenine dinucleotide phosphate | cytosol | 1.1.1.100, 2.3.1.-, 2.3.1.85 | PROKKA_00112 or PROKKA_01403 | -
3HAD160: 3-hydroxyacyl-[acyl-carrier-protein] dehydratase (n-C16:0) | R-3-hydroxypalmitoyl-[acyl-carrier protein] => H2O + Trans-Hexadec-2-enoyl-[acyl-carrier protein] | cytosol | 2.3.1.-, 2.3.1.85, 2.3.1.86 | - | -
EAR160x: Enoyl-[acyl-carrier-protein] reductase (NADH) (n-C16:0) | H+ + Nicotinamide adenine dinucleotide - reduced + Trans-Hexadec-2-enoyl-[acyl-carrier protein] => Nicotinamide adenine dinucleotide + Palmitoyl-ACP (n-C16:0ACP) | cytosol | 1.3.1.9 | - | -
3OAS180: 3-oxoacyl-[acyl-carrier-protein] synthase (n-C18:0) | H+ + Malonyl-[acyl-carrier protein] + Palmitoyl-ACP (n-C16:0ACP) => 3-Oxooctadecanoyl-[acyl-carrier protein] + Acyl carrier protein + CO2 | cytosol | 2.3.1.41 | PROKKA_01090 or PROKKA_01473 | -
3OAR180: 3-oxoacyl-[acyl-carrier-protein] reductase (n-C18:0) | 3-Oxooctadecanoyl-[acyl-carrier protein] + H+ + Nicotinamide adenine dinucleotide phosphate - reduced <=> (R)-3-Hydroxyoctadecanoyl-[acyl-carrier protein] + Nicotinamide adenine dinucleotide phosphate | cytosol | 1.1.1.100 | PROKKA_00112 or PROKKA_01403 | -
3HAD180: 3-hydroxyacyl-[acyl-carrier-protein] dehydratase (n-C18:0) | (R)-3-Hydroxyoctadecanoyl-[acyl-carrier protein] => H2O + Trans-octadec-2-enoyl-[acyl-carrier protein] | cytosol | 2.3.1.-, 4.2.1.-, 4.2.1.61 | - | -
EAR180x: Enoyl-[acyl-carrier-protein] reductase (NADH) (n-C18:0) | H+ + Nicotinamide adenine dinucleotide - reduced + Trans-octadec-2-enoyl-[acyl-carrier protein] => Nicotinamide adenine dinucleotide + Octadecanoyl-ACP (n-C18:0ACP) | cytosol | 1.3.1.9 | - | -
ACPPAT180: Acyl-(acyl carrier protein):phosphate acyltransferase (C18:0) | H+ + Octadecanoyl-ACP (n-C18:0ACP) + Phosphate => Acyl carrier protein + Octadecanoyl-phosphate (n-C18:0) | cytosol | - | - | -
APH180: Acylphosphatase (C18:0) | H2O + Octadecanoyl-phosphate (n-C18:0) => 2 H+ + Octadecanoate (n-C18:0) + Phosphate | cytosol | - | PROKKA_00454 | -
2AGPEAT180: 2-acyl-glycerophospho-ethanolamine acyltransferase (n-C18:0) | 2-Acyl-sn-glycero-3-phosphoethanolamine (n-C18:0) + ATP + Octadecanoate (n-C18:0) => AMP + Phosphatidylethanolamine (dioctadecanoyl, n-C18:0) + Diphosphate | cytosol | 2.3.1.40 | - | -
FAO3: Fatty acid oxidation (octadecanoate) | ATP + 9 Coenzyme A + 8 Flavin adenine dinucleotide oxidized + 8 H2O + 8 Nicotinamide adenine dinucleotide + Octadecanoate (n-C18:0) => 9 Acetyl-CoA + AMP + 8 Flavin adenine dinucleotide reduced + 8 H+ + 8 Nicotinamide adenine dinucleotide - reduced + Diphosphate | cytosol | - | - | -